Relations between molecules in a Homo sapiens pathway from PathBank.
Pathway Commons derived these pairs by rule from the database's reactions. Any PMIDs belong to those reactions, and may not test the pair.

Each of F13A1, F13B changes the state of FGA, FGB, FGG.
vitamin K epoxide is consumed under control of GGCX; VKORC1 [PMID 23928358, 29581108].
vitamin K epoxide is used to produce phylloquinone.
Each of GGCX, VKORC1 controls production of phylloquinone.
Found in complexes with one another: FGA, FGB, FGG [PMID 19296670].
Found in complexes with one another: F13A1, F13B [PMID 12524220, 14681455, 27363989].
Found in complexes with one another: F3, F7 [PMID 7662667, 12787023].
Found in complexes with one another: F8, F9.

Genes (11): F13A1, F13B, F3, F7, F8, F9, FGA, FGB, FGG, GGCX, VKORC1
Small molecules (2): phylloquinone; vitamin K epoxide

Pathway: Aprotinin Action Pathway